Caption: Plant metabolic orientation of hormone interplay, carbon partitioning and responses on mycorrhizal development under low available P. Box and arrow color indicate repression (red), or promotion (green). Orange boxes and black arrows are used for uncertain conditions. Based on the literature survey, mycorrhizal colonization is enhanced under low available P which goes together with the action of AM-promoting hormones (such as ABA, SL, and JA). This hormonal interplay is connected to a favorable metabolic frame which involves lower phytosynthetic activity, higher translocation of photosynthetats from shoots to roots, accumulation of sugars (reduced glycolysis flow and enhanced lipid oxidation), enhanced plant fermentation activity, cytosolic reductive potential (elevated NADH pool), electron partitioning which is orientated toward the alternative oxidase pathway, reduced ATP formation and ISR implementation. Root exudation of several sugars, aminoacids, some carboxylic acids and hormones (such as SL) participate to the molecular dialog with mycorrhizal fungi present in the rhizosphere. This can support physical contact with the root by stimulating hyphal branching and to induce plant responses by promoting Myc factor release from germative spore exudates. It is questioned if this metabolic flux is accompanied by lower oxygen consumption by plant cells, which may become more available for the fungus (as aerobic organism) under low P. ABA, abscisic acid; JA, jasmonate; GA, gibberellins; SA, salicylic acid; SL, strigolactones; ET, ethylene; CK, cytokinins; IAA, auxins; BR, brassinosteroids; PR, pathogenesis related protein; ISR, induced systemic response; SAR, systemic acquired resistance; AOX, alternative oxidase; COX, cytochrome oxidase; CytC, cytochrome C; TCA, Krebs cycle; NADPH ox., NADPH oxydase; polyamine ox., polyamine oxydase; GSE, germinative spore exudate; G3P, Glycerol 3-phosphate.
Paper: Unraveling the Initial Plant Hormone Signaling, Metabolic Mechanisms and Plant Defense Triggering the Endomycorrhizal Symbiosis Behavior. Alberico Bedini, et al. Front Plant Sci. 2018;9:1800. PMC6304697, F3
Pathway figure: Plant metabolic orientation of hormone interplay, carbon partitioning and responses on mycorrhizal development under low available P
